RAB11FIP2
Organism: Homo sapiens
Identifier: Q7L804
Protein name: Rab11 family-interacting protein 2

Regulation collected from pathway and interaction resources:
- MARK2 (Serine/threonine-protein kinase MARK2) activates RAB11FIP2 [PhosphoSite, REACH, SIGNOR, Sparser, dbPTM, iPTMnet; PMID 16775013, 22553350, 21143914, 26792722]
- AR (Androgen receptor) regulates transcription of RAB11FIP2 [HTRIdb; PMID 20610535]
- FOXP3 (Forkhead box protein P3) regulates transcription of RAB11FIP2 [HTRIdb; PMID 20554955]
- hsa-miR-1-3p targets the mRNA of RAB11FIP2 [miRecords; PMID 15685193]
- Phosphorylation at Ser227 by MARK2 [PhosphoSite, REACH, SIGNOR, Sparser, dbPTM; PMID 16775013, 21143914, 22553350, 26792722]
- Binding partners, no direction known: EHD1 [HINT, KEGG, Lit-BM-17, Wang; PMID 16251358, 20329706]; MYO5B [HINT, HPRD, Lit-BM-17, SPIKE; PMID 11495908, 12393859, 16473632, 16713569]; RAB11A [BioGRID, DIP, HINT, HPRD, HuRI, IntAct, KEGG, Lit-BM-17, Wang; PMID 17156409, 16905101, 11481332, 11495908, 11994279, 15304524, 16473632, 16734419, 17082457, 24056041, 26496610, 29997244, 33961781, 35271311, 32296183, 32814053]; RAB11B [HINT, HPRD, HuRI, IntAct, Lit-BM-17, Wang; PMID 11495908, 33961781, 35271311, 32296183, 26186194]; RAB11FIP2 [BioGRID, DIP, HINT, HPRD, HuRI, IntAct, Lit-BM-17; PMID 12364336, 16905101, 11994279, 16473632, 16734419, 19119858, 32744247, 32296183]; RAB11FIP4 [HPRD, SPIKE; PMID 12470645, 16713569]; RAB25 [HINT, HPRD, HuRI, Lit-BM-17; PMID 11481332, 11495908]; YWHAE [HINT, HuRI, IntAct; PMID 35271311, 32296183]; YWHAG [DOMINO, HINT, HPRD, IntAct, SPIKE; PMID 15324660, 17353931, 33961781, 35271311, 36931259, 17145710]

Intercellular roles and location: intracellular, plasma membrane